Curated chemical-gene interactions, Comparative Toxicogenomics Database
Organism: Homo sapiens

The compound results in increased phosphorylation of protein:
- MAPK1, MAPK3 (PMID 15034929)

Interactions in context:
- montelukast inhibits the reaction [[the compound metabolite results in increased activity of CYSLTR1 protein] which results in increased expression of CXCL8 protein] (PMID 20083671)
- [the compound binds to and results in increased activity of CYSLTR1 protein] which results in increased expression of CXCL8 protein (PMID 20083671)
- zafirlukast inhibits the reaction [[the compound metabolite results in increased activity of CYSLTR1 protein] which results in increased expression of CXCL8 protein] (PMID 20083671)
- montelukast inhibits the reaction [[the compound binds to and results in increased activity of CYSLTR1 protein] which results in increased abundance of Calcium] (PMID 20083671)
- the compound binds to and results in increased activity of CYSLTR1 protein (PMID 20083671)
- [the compound binds to and results in increased activity of CYSLTR1 protein] which results in increased abundance of Calcium (PMID 20083671)
- zafirlukast inhibits the reaction [[the compound binds to and results in increased activity of CYSLTR1 protein] which results in increased abundance of Calcium] (PMID 20083671)
- the compound inhibits the reaction [Cesium-137 results in increased expression of and affects the localization of H2AX protein modified form] (PMID 32941855)
- the compound inhibits the reaction [Cesium-137 results in increased expression of and affects the localization of TP53BP1 protein] (PMID 32941855)

Effects on cell and tissue processes:
- the compound inhibits the reaction [Cesium-137 results in increased cellular response to gamma radiation], in Bronchi, Epithelial Cells, Cell Line, Transformed (PMID 32941855)
- the compound inhibits the reaction [Cesium-137 results in increased positive regulation of response to DNA damage stimulus], in Bronchi, Epithelial Cells, Cell Line, Transformed, Chromosomes (PMID 32941855)
- the compound inhibits the reaction [[Cesium-137 results in increased positive regulation of response to DNA damage stimulus] which results in increased expression of and affects the localization of H2AX protein modified form], in Bronchi, Epithelial Cells, Cell Line, Transformed, Chromosomes (PMID 32941855)
- the compound inhibits the reaction [[Cesium-137 results in increased positive regulation of response to DNA damage stimulus] which results in increased expression of and affects the localization of TP53BP1 protein], in Bronchi, Epithelial Cells, Cell Line, Transformed, Chromosomes (PMID 32941855)
- [epigallocatechin gallate affects regulation of cellular metabolic process] which results in decreased abundance of the compound, in HT29 Cells (PMID 32512070)
- [Zoledronic Acid affects regulation of cellular metabolic process] which results in decreased abundance of the compound, in Kidney Tubules, Proximal, Epithelial Cells, Cell Line (PMID 28871336)
- [[Plasticizers co-treated with Cosmetics co-treated with Flame Retardants co-treated with perfluorooctanoic acid co-treated with Phytoestrogens] affects UDP metabolic process] which affects the abundance of the compound, in MCF-7 Cells (PMID 33325755)
- [sodium arsenite affects uridine metabolic process] which results in increased abundance of the compound, in Hep G2 Cells (PMID 38734222)

Compound: Uridine Diphosphate (MeSH D014530)
